taxusin + reduced [NADPH--hemoprotein reductase] + O2 = 1beta-hydroxytaxusin + oxidized [NADPH--hemoprotein reductase] + H2O + H(+)
Rhea reaction RHEA:85251

Left side:
- taxusin: CHEBI:63664; formula C28H40O8, charge 0; SMILES C=C1[C@@H](OC(C)=O)CC[C@]2(C)[C@@H]1C[C@@H]1C[C@H](OC(C)=O)C(C)=C([C@@H](OC(C)=O)[C@@H]2OC(C)=O)C1(C)C
- reduced [NADPH--hemoprotein reductase]: GENERIC:11964; reactive part FMNH2 (CHEBI:57618)
- O2 [dioxygen]: CHEBI:15379; formula O2, charge 0; SMILES O=O
Right side:
- 1beta-hydroxytaxusin [1β-hydroxytaxusin]: CHEBI:234305; formula C28H40O9, charge 0; SMILES C=C1[C@@H](OC(C)=O)CC[C@]2(C)[C@@H]1C[C@]1(O)C[C@H](OC(C)=O)C(C)=C([C@@H](OC(C)=O)[C@@H]2OC(C)=O)C1(C)C
- oxidized [NADPH--hemoprotein reductase]: GENERIC:11965; reactive part FMN (CHEBI:58210)
- H2O [water]: CHEBI:15377; formula H2O, charge 0; SMILES O
- H(+) [hydron]: CHEBI:15378; formula H, charge 1; SMILES [H+]
Reaction SMILES (left to right): [H][C@]12C[C@]([H])(OC(C)=O)C(C)=C([C@@H](OC(C)=O)[C@H](OC(C)=O)[C@]3(C)CC[C@H](OC(C)=O)C(=C)[C@@]3([H])C1)C2(C)C.CC1=C(C)C=C2C(=C1)NC1=C(NC(=O)NC1=O)N2C[C@H](O)[C@H](O)[C@H](O)COP(=O)([O-])[O-].O=O>>[H][C@]1(OC(C)=O)C[C@@]2(O)C[C@]3([H])C(=C)[C@@H](OC(C)=O)CC[C@@]3(C)[C@@H](OC(C)=O)[C@H](OC(C)=O)C(=C1C)C2(C)C.CC1=C(C)C=C2C(=C1)/N=C1/C(=O)[N-]C(=O)N=C1N2C[C@H](O)[C@H](O)[C@H](O)COP(=O)([O-])[O-].[H]O[H].[H+]
Status: approved, chemically balanced.

Enzymes curated in Swiss-Prot (1 proteins, 1 organisms):
- Taxus chinensis (Chinese yew) (Taxus wallichiana var. chinensis): T1bOH, Taxane 1-beta-hydroxylase (A0A291FB18; physiological direction left-to-right; experimental; PMID:37897038)

Literature: PMID:37897038
